EC 2.8.2.24: aromatic desulfoglucosinolate sulfotransferase (BRENDA)
KEGG pathways: Biosynthesis of secondary metabolites; Glucosinolate biosynthesis; Tryptophan metabolism
MetaCyc pathways: glucosinolate biosynthesis from phenylalanine; glucosinolate biosynthesis from tryptophan; glucosinolate biosynthesis from tyrosine

Jain, J.C.; Reed, D.W.; Groot Wassink, J.W.D.; Underhill, E.W. A radioassay of enzymes catalyzing the glucosylation and sulfation steps of glucosinolate biosynthesis in Brassica species (1989), Anal. Biochem., 178, 137-140.
Organisms: Brassica juncea, Brassica napus, Brassica nigra, Brassica oleracea, Brassica rapa subsp. oleifera
Protein: cv. Domo; cv. Cutlass [Brassica juncea]; rapeseed, cv. Westar [Brassica napus]; cv. 526 [Brassica nigra]; savoy cabbage [Brassica oleracea]; cv. R-500 [Brassica rapa subsp. oleifera]
Substrates and products: 3'-phosphoadenylyl sulfate + desulfobenzylglucosinolate -> adenosine 3',5'-bisphosphate + benzylglucosinolate (absolute specificity for desulfoglucosinolate structure) [Brassica napus, Brassica oleracea, Brassica rapa subsp. oleifera, Brassica juncea, Brassica nigra]
Source tissue: seedling [Brassica napus, Brassica oleracea, Brassica rapa subsp. oleifera, Brassica juncea, Brassica nigra]
Purification: partial [Brassica napus]

Jain, J.C.; Michayluk, M.R.; Groot Wassink, J.W.D.; Underhill, E.W. Distribution of enzymes catalyzing the glycosylation and sulfation steps of glucosinolate biosynthesis in Brassica juncea seedlings and cultured cells (1989), Plant Sci., 64, 25-29.
Organisms: Brassica juncea, Brassica juncea Coss
Protein: cv. Cutlass [Brassica juncea]
Substrates and products: 3'-phosphoadenylyl sulfate + desulfobenzylglucosinolate -> adenosine 3',5'-bisphosphate + benzylglucosinolate (absolute specificity for desulfoglucosinolate structure) [Brassica juncea, Brassica juncea Coss]
Localisation: cytoplasm (subcellular distribution) [Brassica juncea]
Source tissue: seedling (tissue distribution) [Brassica juncea]

Jain, J.C.; Groot Wassink, J.W.D.; Reed, D.W.; Underhill, E.W. Persistent co-purification of enzymes catalyzing the sequential glucosylation and sulfation steps in glucosinolate biosynthesis (1990), J. Plant Physiol., 136, 356-361.
Organisms: Brassica juncea
Protein: cv. Cutlass
Natural substrates and products: 3'-phosphoadenylylsulfate + desulfobenzylglucosinolate -> adenosine 3',5'-bisphosphate + benzylglucosinolate; involved with EC 2.4.1.195 in final steps of thioglycoside biosynthesis in cruciferous plants
Substrates and products: 3'-phosphoadenylyl sulfate + desulfobenzylglucosinolate -> adenosine 3',5'-bisphosphate + benzylglucosinolate (absolute specificity for desulfoglucosinolate structure)
Localisation: cytoplasm
Source tissue: cell culture (derived from hypocotyls)
pH stability: 6 (t1/2: 1 h, 4°C); 8 (stable above); 10.5 (t1/2: 1 h, 4°C)
Thermal stability: 40 °C (up to, stable); 45 °C (t1/2: 1 h, 20 mM Tris-HCl buffer, pH 7.5, 14 mM 2-mercaptoethanol)
Purification: persistently co-purified with EC 2.4.1.195

Glendening, T.M.; Poulton, J.E. Partial purification and characterization of a 3'-phosphoadenosine 5'-phosphosulfate: desulfoglucosinolate sulfotransferase from cress (Lepidium sativum) (1990), Plant Physiol., 94, 811-816.
Organisms: Arabidopsis thaliana, Brassica rapa subsp. oleifera, Sinapis alba, Tropaeolum majus, Lepidium sativum
Protein: no.5089, curled cress [Lepidium sativum]
Reaction and mechanism: 3'-phosphoadenylyl sulfate + desulfoglucotropeolin = adenosine 3',5'-bisphosphate + glucotropeolin (mechanism) [Lepidium sativum]
Natural substrates and products: 3'-phosphoadenylylsulfate + desulfobenzylglucosinolate -> adenosine 3',5'-bisphosphate + benzylglucosinolate [Lepidium sativum]; involved in the biosynthesis of glucosinolates [Lepidium sativum]
Substrates and products: 3'-phosphoadenylyl sulfate + desulfo-p-hydroxy-benzylglucosinolate -> adenosine 3',5'-bisphosphate + p-hydroxy-benzylglucosinolate [Lepidium sativum]; 3'-phosphoadenylyl sulfate + desulfoallylglucosinolate -> adenosine 3',5'-bisphosphate + allylglucosinolate [Lepidium sativum]; 3'-phosphoadenylyl sulfate + desulfobenzylglucosinolate -> adenosine 3',5'-bisphosphate + benzylglucosinolate (i.e. 3'-phosphoadenosine 5'phosphosulfate, i.e. PAPS) [Lepidium sativum]; 3'-phosphoadenylyl sulfate + desulfobenzylglucosinolate -> adenosine 3',5'-bisphosphate + benzylglucosinolate (absolute specificity for desulfoglucosinolate structure) [Arabidopsis thaliana, Lepidium sativum, Brassica rapa subsp. oleifera, Sinapis alba, Tropaeolum majus]; no acceptors are quercetin, rutin, kaempferol, p-coumaric acid, ferulic acid, caffeic acid, phenylacetaldoxime [Lepidium sativum]
Metals and ions: Mg2+ (51% activation at 10 mM) [Lepidium sativum]; Mn2+ (23% activation at 1 mM, 10 mM inhibits by 53%) [Lepidium sativum]; not affected by FeCl3, FeCl2, CaCl2, CoCl2 [Lepidium sativum]
Inhibitors (-): 2,2'-dipyridyl (26% inhibition at 10 mM) [Lepidium sativum]; adenosine-3',5'-bisphosphate (product inhibition) [Lepidium sativum]; Ag+ (13% inhibition at 1 mM) [Lepidium sativum]; Cu2+ (14% inhibition at 1 mM) [Lepidium sativum]; DTNB (2-mercaptoethanol protects) [Lepidium sativum]; EDTA (15% inhibition at 10 mM) [Lepidium sativum]; iodoacetamide (weak inhibition) [Lepidium sativum]; iodoacetic acid (weak inhibition) [Lepidium sativum]; no inhibition by FeCl3, FeCl2, CaCl2, CoCl2 [Lepidium sativum]; N-ethylmaleimide (2-mercaptoethanol protects) [Lepidium sativum]; Ni2+ (30% inhibition at 1 mM) [Lepidium sativum]; o-phenanthroline (34% inhibition at 10 mM) [Lepidium sativum]; p-chloromercuriphenylsulfonic acid (2-mercaptoethanol protects) [Lepidium sativum]; Pb(NO3)2 (25% inhibition at 1 mM) [Lepidium sativum]; Zn2+ (46% inhibition at 1 mM) [Lepidium sativum]
KM: kinetic studies [Lepidium sativum]; 0.0065 mM for desulfoallylglucosinolate (pH 9.0, 30°C) [Lepidium sativum]; 0.06 mM for 3'-phosphoadenylylsulfate (pH 9.0, 30°C) [Lepidium sativum]; 0.082 mM for desulfobenzylglucosinolate (pH 9.0, 30°C) [Lepidium sativum]; 0.67 mM for desulfo-p-hydroxy-benzylglucosinolate (pH 9.0, 30°C) [Lepidium sativum]
Specific activity: 0.935 µmol/min/mg (purified enzyme) [Lepidium sativum]
Source tissue: seedling (etiolated) [Arabidopsis thaliana, Lepidium sativum, Brassica rapa subsp. oleifera, Sinapis alba, Tropaeolum majus]
Subunits: monomer (1 * 31000-55000, SDS-PAGE) [Lepidium sativum]
Molecular weight: 31000 Da (gel filtration) [Lepidium sativum]
pH optimum: 9 (maximal activity in Tris-HCl buffer) [Lepidium sativum]
pH range: 7-9.5 (about 65% of maximal activity at pH 7.0 and pH 9.5) [Lepidium sativum]
pI: 5.2 [Lepidium sativum]
pH stability: activity loss due to instability at pH values near the isoelectric point 5.2 [Lepidium sativum]
Stability: bovine serum albumin, required for stabilizing [Lepidium sativum]; dilution inactivates [Lepidium sativum]; MgCl2, 2-mercaptoethanol, DTT and GSH do not stabilize [Lepidium sativum]
Storage: -20°C, 0.25 M sucrose and bovine serum albumin, 6 months [Lepidium sativum]
Purification: 40.1fold [Lepidium sativum]
Names used: ST [Lepidium sativum]

Jain, J.C.; Groot Wassink, J.W.D.; Kolenovsky, A.D.; Underhill, E.W. Purification and properties of 3'-phosphoadenosine 5'-phosphosulfate: desulphoglucosinolate sulphotransefrase from Brassica juncea cell cultures (1990), Phytochemistry, 29, 1425-1428.
Organisms: Brassica juncea
Protein: cv. Cutlass
Natural substrates and products: 3'-phosphoadenylylsulfate + desulfobenzylglucosinolate -> adenosine 3',5'-bisphosphate + benzylglucosinolate; involved in the biosynthesis of glucosinolates; involved with EC 2.4.1.195 in final steps of thioglycoside biosynthesis in cruciferous plants
Substrates and products: 3'-phosphoadenylyl sulfate + desulfobenzylglucosinolate -> adenosine 3',5'-bisphosphate + benzylglucosinolate (absolute specificity for desulfoglucosinolate structure); no activity with adenosine-5'-phosphosulfate as donor
Metals and ions: Mg2+ (slight activation); Mn2+ (23% activation at 1 mM, 10 mM inhibits by 53%); no absolute requirement for cations
Inhibitors (-): adenosine-3',5'-bisphosphate (competitive to 3'-phosphoadenylylsulfate, kinetics); Co2+ (at low concentration); Cu2+ (at low concentration); iodoacetamide; iodoacetic acid (weak inhibition); Iodosobenzoic acid; Mn2+ (inhibitory at 10 mM, stimulating at 1 mM); no inhibition by 3'-AMP, 5'-AMP, 2',5'-AMP, 3',5'-cAMP, 5'-ADP, 5'-ATP, adenosine-5'-phosphosulfate, benzaldoxime, phenylacetohydroximate, phenylacetothiohydroximate, S-methylphenylacetothiohydroximate, benzylglucosinolate; N-Methylmaleimide; N-Pyrenylmaleimide; PCMB; Phenylmercuriacetate; Zn2+ (at low concentration)
Ki: 0.0004 mM for adenosine-3',5'-bisphosphate (pH 8.5-9.0, 30°C)
KM: 0.00078 mM for 3'-phosphoadenylylsulfate (pH 8.5-9.0, 30°C); 0.0023 mM for desulfobenzylglucosinolate (pH 8.5-9.0, 30°C)
Specific activity: 0.0000329 µmol/min/mg (partially purified enzyme)
Source tissue: cell culture (derived from hypocotyls)
Molecular weight: 44000 Da (gel filtration)
pH optimum: 8.5-9 (maximal activity in Tris-HCl buffer)
Temperature optimum: 30 °C
Temperature range: 25-40 °C (about 85% of maximal activity at 25°C and about half-maximal activity at 40°C)
pI: 4.84
Thermal stability: 40 °C (at least 1 h, inactivation above)
Storage: -20°C, 20 mM Tris buffer, pH 7.5, 14 mM 2-mercaptoethanol, 10% glycerol, at least 2 months; 4°C, 14 mM 2-mercaptoethanol, t1/2: about 2 weeks; 4°C, more than 50% loss of activity within 48 h
Purification: partial, 230fold

Klein, M.; Reichelt, M.; Gershenzon, J.; Papenbrock, J. The three desulfoglucosinolate sulfotransferase proteins in Arabidopsis have different substrate specificities and are differentially expressed (2006), FEBS J., 273, 122-136.
Organisms: Arabidopsis thaliana
Protein: ecotype C24, ecotype Co10
Substrates and products: 3'-phosphoadenosine-5'-phosphosulfate + desulfobenzylglucosinolate -> adenosine 3',5'-bisphosphate + benzylglucosinolate
Inhibitors (-): 3'-phosphoadenosine-5'-phosphate
KM: not detectable: 3'-phosphoadenosine-5'-phosphosulfate, isoenzyme AtSOT18 C24, pH 9.0, 37°C; 0.025 mM for desulfobenzylglucosinolate (isoenzyme AtSOT17 C24, pH 9.0, 37°C); 0.035 mM for desulfobenzylglucosinolate (isoenzyme AtSOT18 C24, pH 9.0, 37°C); 0.05 mM for 3'-phosphoadenosine-5'-phosphosulfate (isoenzyme AtSOT18 Co10, pH 9.0, 37°C); 0.06 mM for desulfobenzylglucosinolate (isoenzyme AtSOT18 Co10, pH 9.0, 37°C); 0.1 mM for 3'-phosphoadenosine-5'-phosphosulfate (isoenzyme AtSOT16 C24, pH 9.0, 37°C); 0.1 mM for desulfobenzylglucosinolate (isoenzyme AtSOT16 C24, pH 9.0, 37°C); 0.1 mM for 3'-phosphoadenosine-5'-phosphosulfate (isoenzyme AtSOT17 C24, pH 9.0, 37°C)
Specific activity: 0.0016197 Vmax desulfobenzylglucosinolate, isoenzyme AtSOT18 C24, pH 9.0, 37°C; 0.007499 Vmax 3'-phosphoadenosine-5'-phosphosulfate, isoenzyme AtSOT17 C24, pH 9.0, 37°C; 0.008518 Vmax desulfobenzylglucosinolate, isoenzyme AtSOT17 C24, pH 9.0, 37°C; 0.01026 Vmax 3'-phosphoadenosine-5'-phosphosulfate, isoenzyme AtSOT18 C24, pH 9.0, 37°C; 0.0415 Vmax desulfobenzylglucosinolate, isoenzyme AtSOT16 C24, pH 9.0, 37°C; 0.05105 Vmax 3'-phosphoadenosine-5'-phosphosulfate, isoenzyme AtSOT18 Co10, pH 9.0, 37°C; 0.05159 Vmax desulfobenzylglucosinolate, isoenzyme AtSOT18 Co10, pH 9.0, 37°C; 0.06599 Vmax 3'-phosphoadenosine-5'-phosphosulfate, isoenzyme AtSOT16 C24, pH 9.0, 37°C; isoenzyme AtSOT16 C24 best substrate: 2-phenylethyl-glucosinolate; isoenzyme AtSOT17 C24 best substrate: benzylglucosinolate; isoenzyme AtSOT18 C24 best substrate: 6-methylthiohexylglucosinolate; isoenzyme AtSOT18 Co10 best substrate: benzylglucosinolate; isoenzyme AtSOT18G301D best substrate: 4-methylthiobutylglucosinolate
Localisation: cytoplasm
Variants: G301D (isoenzyme AtSOT18 C24, 25times higher specific activity with desulfobenzylglucosinolate); N339K (to date no purification of the protein under native conditions)
Molecular weight: 39200 Da (ecotype Co10, isoenzyme AtSOT16, calculated); 39900 Da (ecotype Co10, isoenzyme AtSOT17, calculated); 40500 Da (ecotype Co10, isoenzyme AtSOT18, calculated)
pH optimum: 9
Temperature optimum: 37 °C

Piotrowski, M.; Schemenewitz, A.; Lopukhina, A.; Muller, A.; Janowitz, T.; Weiler, E.W.; Oecking, C. Desulfoglucosinolate sulfotransferases from Arabidopsis thaliana catalyze the final step in the biosynthesis of the glucosinolate core structure (2004), J. Biol. Chem., 279, 50717-50725.
Organisms: Arabidopsis thaliana
Protein: ecotype C24, ecotype Col-0
Specific activity: isoenzyme AtST5a: best substrate: indole-3-methyl-desulfoglucosinolate, other substrates: benzyl-desulfoglucosinolate, 4-methylthiobutyl-desulfoglucosinolate, 4-methoxyindole-3-methyl-desulfoglucosinolate, N-methoxyindole-3-methyl-desulfoglucosinolate. pH 7.0, 30°C; isoenzyme AtST5b: best substrate: 7-methylthioheptyl-desulfoglucosinolate, other substrates: 8-methylthiooctyl-desulfoglucosinolate, 4-methylthiobutyl-desulfoglucosinolate, benzyl-desulfoglucosinolate, indole-3-methyl-desulfoglucosinolate, 8-methylsulfinyloctyl-desulfoglucosinolate, 3-butenyl-desulfoglucosinolate. pH 7.0, 30°C; isoenzyme AtST5c: best substrate: 8-methylthiooctyl-desulfoglucosinolate, other substrates: 7-methylthioheptyl-desulfoglucosinolate, benzyl-desulfoglucosinolate, 3-butenyl-desulfoglucosinolate, 4-methylthiobutyl-desulfoglucosinolate, 8-methylsulfinyloctyl-desulfoglucosinolate, 4-methylsulfinylbutyl-desulfoglucosinolate. pH 7.0, 30°C
Cloning: expression in Escherichia coli M15
Purification: nickel-nitrilotriacetic acid-agarose

Zang, Y.X.; Kim, H.U.; Kim, J.A.; Lim, M.H.; Jin, M.; Lee, S.C.; Kwon, S.J.; Lee, S.I.; Hong, J.K.; Park, T.H.; Mun, J.H.; Seol, Y.J.; Hong, S.B.; Park, B.S. Genome-wide identification of glucosinolate synthesis genes in Brassica rapa (2009), FEBS J., 276, 3559-3574.
Organisms: Arabidopsis thaliana, Brassica rapa
Protein: three paralogues of desulfoglucosinolate sulfotransferase [Arabidopsis thaliana]; at least 12 paralogues of desulfoglucosinolate sulfotransferase [Brassica rapa]
Function: metabolism (the enzyme is involved in the glucosinolate biosynthesis pathway, glucosinolates play important roles in plant defense against herbivores and microbes, as well as in human nutrition) [Arabidopsis thaliana, Brassica rapa]
Source tissue: expression of the gene paralogues is not tissue-specific but varies greatly depending on the tissue type. The expression is also developmentally regulated for some paralogues but not for others [Brassica rapa]
Cloning: DNA and amino acid sequence determination and analysis, gene structure, phylogenetic tree, genomic study of genes involved in glucosinolate biosynthesis, comparison with Arabidopsis thaliana genome, overview [Brassica rapa]; DNA and amino acid sequence determination and analysis, gene structure, phylogenetic tree, genomic study of genes involved in glucosinolate biosynthesis, comparison with Brassica rapa genome, overview [Arabidopsis thaliana]